# Peroxisomal fatty acyl-CoA reductase 1 disorder
KEGG disease H02100
Category: Inherited metabolic disorder

Peroxisomal fatty acyl-CoA reductase 1 (FAR1) disorder is a peroxisomal disorder, that is also referred to as rhizomelic chondrodysplasia punctata type 4 (RCDP4). It is characterized by syndromic severe intellectual disability with cataracts, epilepsy, and growth retardation but without rhizomelia or skeletal abnormalities. Mutations in FAR1, producing fatty alcohols used in plasmalogen biosynthesis, were recently shown to cause this disease.

Genes:
- FAR1 (fatty acyl-CoA reductase 1)

Pathways:
- Peroxisome (hsa04146)

Parent group:
- Rhizomelic chondrodysplasia punctata
- Peroxisome biogenesis disorder

Classification:
- Human diseases in ICD-11 classification > 05 Endocrine, nutritional or metabolic diseases > Metabolic disorders > Inborn errors of metabolism > 5C57  Peroxisomal diseases

Cross-references:
- ICD-11: 5C57.0
- OMIM: 616154

References:
- Buchert R et al. A peroxisomal disorder of severe intellectual disability, epilepsy, and cataracts due to fatty acyl-CoA reductase 1 deficiency. Am J Hum Genet 95:602-10 (2014) doi:10.1016/j.ajhg.2014.10.003
- Baroy T et al. A novel type of rhizomelic chondrodysplasia punctata, RCDP5, is caused by loss of the PEX5 long isoform. Hum Mol Genet 24:5845-54 (2015) doi:10.1093/hmg/ddv305
